A KEGG ortholog group

[Functional classification]
* KEGG Orthology (KO) > Brite Hierarchies > Protein families: metabolism > Glycosyltransferases
* Enzymes > 2. Transferases > 2.4  Glycosyltransferases > 2.4.1  Hexosyltransferases > 2.4.1.356  this ortholog
* Glycosyltransferases > N-Glycan biosynthesis > Dol-linked oligosaccharide

This ortholog is glucosyl-dolichyl phosphate glucuronosyltransferase.
KEGG ortholog K22844
Symbol: aglG
EC: 2.4.1.356

[Cross-references]
* COG: COG1215
* CAZy: GT2

[References]
* Yurist-Doutsch S et al. AglF, aglG and aglI, novel members of a gene island involved in the N-glycosylation of the Haloferax volcanii S-layer glycoprotein. Mol Microbiol 69:1234-45 (2008) PMID:18631242
